Organism: Homo sapiens
Source: CollecTRI2
Regulator class: DNA-binding transcription factor
Content: signed links from curated resources and from text mining of abstracts (ExTRI2); counts in brackets are statements of an increase or a decrease

Activated targets (36):
- NKX2-2 (NK2 homeobox 2): ExTRI2 (3 up, 0 down); PMID 20158571, 23562832, 23900717
- FOXA2 (forkhead box A2): ExTRI2; PMID 20158571
- DDIT3 (DNA damage inducible transcript 3): ExTRI2, GEREDB, NTNU Curated (2 up, 2 down); PMID 19029092, 17615236
- UCN3 (urocortin 3): ExTRI2; PMID 25126749
- CHRNB2 (cholinergic receptor nicotinic beta 2 subunit): ExTRI2; PMID 26904947
- PDX1 (pancreatic and duodenal homeobox 1): ExTRI2, SIGNOR, GEREDB (11 up, 0 down); PMID 17149590, 18522939, 12551916, 20158571, 15923615, 23900717, 22563503, 16580660
- CCND2 (cyclin D2): ExTRI2 (2 up, 0 down); PMID 25126749
- GCG (glucagon): ExTRI2 (4 up, 0 down); PMID 14765989, 18515495, 16580660, 23900717, 19785038, 36879848
- SYT7 (synaptotagmin 7): ExTRI2; PMID 34978761
- CHRNB4 (cholinergic receptor nicotinic beta 4 subunit): ExTRI2; PMID 26904947
- PC (pyruvate carboxylase): TRRUST, SIGNOR (3 up, 0 down); PMID 17149590
- VDR (vitamin D receptor): ExTRI2; PMID 25126749
- GLP1R (glucagon like peptide 1 receptor): ExTRI2, SIGNOR (3 up, 0 down); PMID 17149590, 21190012, 26471305
- CDKN1B (cyclin dependent kinase inhibitor 1B): ExTRI2; PMID 19576197
- STX1A (syntaxin 1A): ExTRI2 (2 up, 0 down); PMID 34978761
- PRLR (prolactin receptor): ExTRI2 (2 up, 0 down); PMID 25126749
- PCSK1 (proprotein convertase subtilisin/kexin type 1): ExTRI2, SIGNOR (3 up, 0 down); PMID 17149590, 25126749
- NEUROG3 (neurogenin 3): ExTRI2; PMID 20158571
- MAOB (monoamine oxidase B): ExTRI2; PMID 26546820
- NEUROD1 (neuronal differentiation 1): ExTRI2 (2 up, 0 down); PMID 23562832, 21190012, 21857924
- MAOA (monoamine oxidase A): ExTRI2; PMID 26546820
- SLC30A8 (solute carrier family 30 member 8): ExTRI2; PMID 25126749
- SST (somatostatin): ExTRI2; PMID 20158571
- CORO1A (coronin 1A): ExTRI2; PMID 19576197
- SOX17 (SRY-box transcription factor 17): ExTRI2; PMID 20158571
- CRYAB (crystallin alpha B): ExTRI2, NTNU Curated; PMID 15020706, 15522290, 23978599
- NKX6-1 (NK6 homeobox 1): ExTRI2, SIGNOR (4 up, 0 down); PMID 17149590, 21190012, 22563503
- SLC2A2 (solute carrier family 2 member 2): ExTRI2, SIGNOR (9 up, 0 down); PMID 17149590, 25126749, 34223824, 20158571, 15923615, 22563503, 26471305
- STXBP1 (syntaxin binding protein 1): ExTRI2 (2 up, 0 down); PMID 34978761
- NQO1 (NAD(P)H quinone dehydrogenase 1): ExTRI2; PMID 11416124
- ISL1 (ISL LIM homeobox 1): ExTRI2; PMID 23562832, 25015099
- GCK (glucokinase): ExTRI2 (2 up, 0 down); PMID 21395400, 21190012
- PPP1R1A (protein phosphatase 1 regulatory inhibitor subunit 1A): ExTRI2 (2 up, 0 down); PMID 33631146
- INS (insulin): ExTRI2, TRRUST, NTNU Curated, Pavlidis2021, DoRothEA_A (89 up, 2 down); PMID 16461554, 21830322, 19264802, 18506085, 24258027, 23148532, 31980627, 15923615 and 60 more
- PAX4 (paired box 4): ExTRI2; PMID 22563503
- ADRA2A (adrenoceptor alpha 2A): ExTRI2; PMID 26904947

Repressed targets (7):
- COX6A2 (cytochrome c oxidase subunit 6A2): ExTRI2; PMID 33839409
- G6PC2 (glucose-6-phosphatase catalytic subunit 2): ExTRI2, Pavlidis2021; PMID 18753309, 27653037
- IFIH1 (interferon induced with helicase C domain 1): ExTRI2 (0 up, 3 down); PMID 30567413
- IFNB1 (interferon beta 1): ExTRI2; PMID 30567413
- RIGI (RNA sensor RIG-I): ExTRI2; PMID 30567413
- ROBO3 (roundabout guidance receptor 3): ExTRI2; PMID 30567413
- TNF (tumor necrosis factor): ExTRI2; PMID 21059644

Targets with no sign in the literature, given a positive sign by the database's default rules (18):
- CDKN2A (cyclin dependent kinase inhibitor 2A): ExTRI2; PMID 29625991
- CRYBA1 (crystallin beta A1): ExTRI2; PMID 23978599
- CRYGA (crystallin gamma A): ExTRI2; PMID 23978599
- CRYGD (crystallin gamma D): ExTRI2; PMID 23978599
- EEF1A2 (eukaryotic translation elongation factor 1 alpha 2): ExTRI2; PMID 36527342
- ELF4 (E74 like ETS transcription factor 4): ExTRI2; PMID 34084162
- FAM3B (FAM3 metabolism regulating signaling molecule B): ExTRI2; PMID 18708173
- GCKR (glucokinase regulator): ExTRI2; PMID 25645923
- GDF15 (growth differentiation factor 15): ExTRI2; PMID 36740767
- MIR204 (microRNA 204): ExTRI2; PMID 36733403
- NAPA (NSF attachment protein alpha): ExTRI2; PMID 34978761
- NSF (N-ethylmaleimide sensitive factor, vesicle fusing ATPase): ExTRI2; PMID 34978761
- PIEZO2 (piezo type mechanosensitive ion channel component 2): ExTRI2; PMID 35585476
- RAB3A (RAB3A, member RAS oncogene family): ExTRI2; PMID 34978761
- RUNX3 (RUNX family transcription factor 3): ExTRI2; PMID 34084162
- UNC13A (unc-13 homolog A): ExTRI2; PMID 34978761
- VAMP2 (vesicle associated membrane protein 2): ExTRI2; PMID 34978761
- ZMIZ1 (zinc finger MIZ-type containing 1): ExTRI2; PMID 34084162

Regulator: MAFA (MAF bZIP transcription factor A)
